Pathway figure: Model demonstrating the possible mode of action of hSSB1
Paper: hSSB1 rapidly binds at the sites of DNA double-strand breaks and is required for the efficient recruitment of the MRN complex. Derek J. Richard, et al. Nucleic Acids Res. 2011 Mar;39(5):1692-1702. PMC3061066, F7
Candidate Homo sapiens genes, from OCR of the figure and alias matching: RAD50, ATM, MDC1

Caption: Model demonstrating the possible mode of action of hSSB1. Our data suggests hSSB1 functions at the ‘top’ of the DNA DSB response pathway in mammalian cells. hSSB1 is required to recruit the MRN complex to small regions of ssDNA or naturally breathing DNA at broken DNA ends to initiate signalling and repair of DSBs.
